A KEGG ortholog group

Functional classification:
* KEGG Orthology (KO) > Brite Hierarchies > Protein families: genetic information processing > Transcription factors
* Transcription factors > Prokaryotic type > Helix-turn-helix > TetR/AcrR family

Name of this ortholog: TetR/AcrR family transcriptional regulator
KEGG ortholog K09017
Symbol: rutR

Genes in model organisms:
* Escherichia coli K-12 MG1655: rutR
* Pseudomonas aeruginosa PAO1: PA0167, PA0436, PA1504, PA1864

Cross-references:
* COG: COG1309

References:
* Loh KD et al. A previously undescribed pathway for pyrimidine catabolism. Proc Natl Acad Sci U S A 103:5114-9 (2006) doi:10.1073/pnas.0600521103
